versatile peroxidase
Rhea reaction RHEA:22396

Enzyme classification: EC 1.11.1.16, versatile peroxidase
Equation: 1-(4-hydroxy-3-methoxyphenyl)-2-(2-methoxyphenoxy)propane-1,3-diol + H2O2 = guaiacol + vanillin + glycolaldehyde + H2O
Left side:
- 1-(4-hydroxy-3-methoxyphenyl)-2-(2-methoxyphenoxy)propane-1,3-diol [guaiacylglycerol-β-guaiacyl ether]: CHEBI:53650; formula C17H20O6, charge 0; SMILES COc1cc(C(O)C(CO)Oc2ccccc2OC)ccc1O
- H2O2 [hydrogen peroxide]: CHEBI:16240; formula H2O2, charge 0; SMILES OO
Right side:
- guaiacol: CHEBI:28591; formula C7H8O2, charge 0; SMILES COc1ccccc1O
- vanillin: CHEBI:18346; formula C8H8O3, charge 0; SMILES COc1cc(C=O)ccc1O
- glycolaldehyde: CHEBI:17071; formula C2H4O2, charge 0; SMILES O=CCO
- H2O [water]: CHEBI:15377; formula H2O, charge 0; SMILES O
Reaction SMILES (left to right): COC1=CC(C(O)C(CO)OC2=CC=CC=C2OC)=CC=C1O.[H]OO[H]>>COC1=CC=CC=C1O.[H]C(=O)C1=CC(OC)=C(O)C=C1.[H]C(=O)CO.[H]O[H]
Status: approved, chemically balanced.
Gene Ontology function: GO:0052750 versatile peroxidase activity
Cross-references: MetaCyc RXN-17139; KEGG R11503

Enzymes curated in Swiss-Prot (4 proteins, 2 organisms):
- Amycolatopsis sp. (strain ATCC 39116 / 75iv2): dyp2, Multifunctional dye peroxidase DyP2 (K7N5M8; experimental; PMID:23054399)
- Pleurotus eryngii (Boletus of the steppes): vpl2, Versatile peroxidase VPL2 (O94753; experimental; PMID:12884090, PMID:16246366, PMID:9987124); vpl1, Versatile peroxidase VPL1 (Q9UR19; experimental; PMID:9987124); vps1, Versatile peroxidase VPS1 (Q9UVP6; experimental; PMID:10187820)

Literature: PMID:10508113, PMID:8647081, PMID:9987124, PMID:10049842, PMID:10187820, PMID:11356138, PMID:16246366, PMID:12884090, PMID:9654123, PMID:11004397
